Metabolic regulation of ferroptosis in the tumor microenvironment
Metabolic regulation of ferroptosis in the tumor microenvironment. Nneka E. Mbah, et al. J Biol Chem. 2022 Mar;298(3):101617. PMC8892088, F4

Antitumor roles of ferroptosis in the tumor immune microenvironment.A, immune-stimulatory effects of ferroptosis. Ferroptosis agents induce the release of immunogenic damage associated molecular patterns (DAMPs) such as ATP, HMGB1, and exposure of calreticulin on cell surface (ecto-CRT) from cancer cells. Early- but not late-stage released/exposed DAMPs result in the activation and maturation of professional antigen presenting cells (APCs), such as dendritic cells and macrophages, leading to activation of cytotoxic T cells. In addition, ferroptotic cells release/expose SAPE-OOH, an oxidized phospholipid molecule, which serves as a pro-phagocytic or “eat-me” signal by binding to its cognate receptor, TLR2, on macrophages. B, immune-checkpoint activated CD8+ T cell-mediated ferroptosis of tumor cells. Activated CD8+ T cells secrete IFNγ, which binds to interferon receptor on tumor cells activating the JAK/STAT pathway and causing the translocation of phosphorylated STAT1 into the nucleus where it represses transcription of SLC7A11. The decreased level of the cystine importer leads to cysteine depletion, diminished GSH levels, and impaired GPX4 activity. Loss of GPX4 activity eventually results in the accumulation of lipid ROS and tumor ferroptosis. ATP, adenosine triphosphate; ecto-CRT, cell-surface calreticulin; GPX4, Glutathione peroxidase 4; GSH, Glutathione; HMGB1, high mobility group box protein 1; IFNγ, interferon gamma; IFNR, interferon receptor, JAK, Janus kinase; P, Phosphate; ROS, reactive oxygen species; SAPE-OOH, oxidized phospholipid, 1-steaoryl-2-15-HpETE-sn-glycero-3-phosphatidylethanolamine; STAT1, signal transducer and activator of transcription 1; TLR2, toll-like receptor 2.

Text mining of the figure suggests these Homo sapiens genes: TLR2, IFNG, IFNR, STAT1, SLC7A11, SLC3A2, GPX4
Text mining of the figure suggests these Mus musculus genes: Tlr2, Ifng, Stat1, Slc7a11, Slc3a2, Gpx4
